# NFKBIB (NFKB inhibitor beta)

Organism: Homo sapiens
Source: CollecTRI
Content: signed transcription factor to target gene interactions collected from curated and text-mined resources

Activated targets (1):
- PLAU (plasminogen activator, urokinase): ExTRI, NTNU curated; PMID 1905804

Repressed targets (1):
- IFNB1 (interferon beta 1): TRRUST; PMID 10074115

Targets with no sign in the literature, counted as activated by default (18):
- CCL5 (C-C motif chemokine ligand 5): ExTRI; PMID 15609310, 24383830
- CHUK (component of inhibitor of nuclear factor kappa B kinase complex): ExTRI; PMID 20097177
- CNR1 (cannabinoid receptor 1): ExTRI; PMID 15517870
- CXCL8 (C-X-C motif chemokine ligand 8): ExTRI; PMID 9731513
- IKBKB (inhibitor of nuclear factor kappa B kinase subunit beta): ExTRI; PMID 15609310
- IL1B (interleukin 1 beta): ExTRI; PMID 1905804, 20975042
- MAP3K14 (mitogen-activated protein kinase kinase kinase 14): ExTRI; PMID 15609310, 20097177
- NFKBIB (NFKB inhibitor beta): ExTRI; PMID 15517870
- NOS2 (nitric oxide synthase 2): ExTRI; PMID 10352298
- PDLIM7 (PDZ and LIM domain 7): ExTRI; PMID 15609310
- PLG (plasminogen): ExTRI; PMID 10373501
- PRNP (prion protein (Kanno blood group)): ExTRI; PMID 18769717
- PTGS2 (prostaglandin-endoperoxide synthase 2): ExTRI; PMID 12960330
- SDHC (succinate dehydrogenase complex subunit C): ExTRI; PMID 15517870
- SERPINB1 (serpin family B member 1): ExTRI; PMID 15517870
- SOD2 (superoxide dismutase 2): ExTRI; PMID 15517870, 18769717
- SRXN1 (sulfiredoxin 1): ExTRI; PMID 18769717
- TNF (tumor necrosis factor): ExTRI; PMID 1905804
